Pathway: peptidoglycan recycling
Organism: Yersinia pseudotuberculosis serotype I (strain IP32953)

Class: Cell wall biogenesis

Member: Anhydro-N-acetylmuramic acid kinase, gene anmK (YPTB2286), UniProt Q66A46, EC 2.7.1.170
  1,6-anhydro-N-acetyl-beta-muramate + ATP + H2O = N-acetyl-D-muramate 6-phosphate + ADP + H(+) [RHEA:24952]
  Evidence for the pathway: by sequence model
Member: N-acetylmuramic acid 6-phosphate etherase, gene murQ (YPTB2883), UniProt Q667V7, EC 4.2.1.126
  N-acetyl-D-muramate 6-phosphate + H2O = N-acetyl-D-glucosamine 6-phosphate + (R)-lactate [RHEA:26410]
  Function: Specifically catalyzes the cleavage of the D-lactyl ether substituent of MurNAc 6-phosphate, producing GlcNAc 6-phosphate and D-lactate. Together with AnmK, is also required for the utilization of anhydro-N-acetylmuramic acid (anhMurNAc) either imported from the medium or derived from its own cell wall murein, and thus plays a role in cell wall recycling.
  Evidence for the pathway: by sequence model
Member: N-acetyl-D-glucosamine kinase, gene nagK (YPTB2439), UniProt Q669P5, EC 2.7.1.59
  N-acetyl-D-glucosamine + ATP = N-acetyl-D-glucosamine 6-phosphate + ADP + H(+) [RHEA:17417]
  Function: Catalyzes the phosphorylation of N-acetyl-D-glucosamine (GlcNAc) derived from cell-wall degradation, yielding GlcNAc-6-P.
  Evidence for the pathway: by sequence model
Member: Beta-hexosaminidase, gene nagZ (YPTB2449), UniProt Q669N5, EC 3.2.1.52
  Hydrolysis of terminal non-reducing N-acetyl-D-hexosamine residues in N-acetyl-beta-D-hexosaminides.
  Location: Cytoplasm
  Function: Plays a role in peptidoglycan recycling by cleaving the terminal beta-1,4-linked N-acetylglucosamine (GlcNAc) from peptide-linked peptidoglycan fragments, giving rise to free GlcNAc, anhydro-N-acetylmuramic acid and anhydro-N-acetylmuramic acid-linked peptides.
  Evidence for the pathway: by sequence model
